A biochemical reaction

## Equation
3,4-Dihydroxy-L-phenylalanine + 2-Oxoglutarate <=> 3-(3,4-Dihydroxyphenyl)pyruvate + L-Glutamate

## Compounds
- L-Glutamate (C00025, C5H9NO4)
- 2-Oxoglutarate (C00026, C5H6O5)
- 3,4-Dihydroxy-L-phenylalanine (C00355, C9H11NO4)
- 3-(3,4-Dihydroxyphenyl)pyruvate (C04045, C9H8O5)

## Substrate-product pairs
- L-Glutamate / 2-Oxoglutarate (RC00006)
- 3,4-Dihydroxy-L-phenylalanine / 3-(3,4-Dihydroxyphenyl)pyruvate (RC00006)

## Pathways
- Tyrosine metabolism (map00350)
- Metabolic pathways (map01100)

The reaction described above: 3,4-dihydroxy-L-phenylalanine:2-oxoglutarate aminotransferase
KEGG reaction R02077

## Enzymes
- dihydroxyphenylalanine transaminase (EC 2.6.1.49)

## Cross-references
- RHEA: 15276
